Protein: CLOCK (clock circadian regulator)
Species: Homo sapiens
Database: PhosphoSitePlus regulatory sites
Protein type: ACETYLTRANSFERASE; Acetyltransferase; DNA-binding; EC 2.3.1.48; Transcription factor
UniProt: O15516

Modified sites with a known effect (9):
- K67 sumoylation: MLPGNARkMDKSTVL | domain HLH | function: molecular association, regulation | process: cell cycle regulation; cell growth, induced; transcription, induced; signaling pathway regulation | protein binding: ER-alpha (induced) | note: induces ER-alpha signaling | PMID 23160374
- S106 phosphorylation: DWKPTFLsNEEFTQL | function: molecular association, regulation; intracellular localization | process: carcinogenesis, induced; cell growth, induced; apoptosis, inhibited; transcription, inhibited | protein binding: Exportin-1 (induced); PRPS1 (induced); PRPS2 (induced); BMAL1 (disrupted) | note: binding to PRPS1/2 inhibits HSC70 binding to PRPS1/2 | PMID 36646788
- S427 phosphorylation: ALERFDHsPTPSASS | function: protein degradation | process: transcription, altered | PMID 19946213
- S431 phosphorylation: FDHSPTPsASSRSSR | function: protein degradation; phosphorylation | process: transcription, altered | PMID 19946213
- S434 phosphorylation: SPTPSASsRSSRKSS | function: protein degradation | PMID 19946213
- S437 phosphorylation: PSASSRSsRKSSHTA | function: protein degradation | PMID 19946213
- T451 phosphorylation: AVSDPSStPTKIPTD | function: intracellular localization | process: transcription, induced | note: regulate nuclear/cytoplasmic localization, Cdk5-mediated increased CLOCK transcription | PMID 24235147
- T461 phosphorylation: KIPTDTStPPRQHLP | function: intracellular localization | process: transcription, induced | note: regulate nuclear/cytoplasmic localization, Cdk5-mediated increased CLOCK transcription | PMID 24235147
- K842 sumoylation: DSLPDPSkVQPQ___ | function: molecular association, regulation | process: cell cycle regulation; cell growth, induced; transcription, induced; signaling pathway regulation | protein binding: ER-alpha (induced) | note: induces ER-alpha signaling | PMID 23160374
